Organism: Homo sapiens

## Subunits
Proliferating cell nuclear antigen (PCNA, UniProt P12004)
Replication factor C subunit 2 (RFC2, UniProt P35250). The elongation of primed DNA templates by DNA polymerase delta and epsilon requires the action of the accessory proteins proliferating cell nuclear antigen (PCNA) and activator 1. This subunit binds ATP (By similarity).
Replication factor C subunit 3 (RFC3, UniProt P40938). The elongation of primed DNA templates by DNA polymerase delta and epsilon requires the action of the accessory proteins proliferating cell nuclear antigen (PCNA) and activator 1.
Replication factor C subunit 4 (RFC4, UniProt P35249). The elongation of primed DNA templates by DNA polymerase delta and epsilon requires the action of the accessory proteins proliferating cell nuclear antigen (PCNA) and activator 1. This subunit may be involved in the elongation of the multiprimed DNA template.
Replication factor C subunit 5 (RFC5, UniProt P40937). The elongation of primed DNA templates by DNA polymerase delta and epsilon requires the action of the accessory proteins proliferating cell nuclear antigen (PCNA) and activator 1.

Enzyme or complex: PCNA-RFC2-5 complex